PATL1 (Homo sapiens): relations recorded in Comparative Toxicogenomics Database
Pathway Commons computed the links between genes from records about chemicals. Many just mean that two genes share a chemical or a treatment in the cited papers.

PATL1 has its expression controlled by INS [PMID 28628672]; NOG [PMID 27188386]; PPARA [PMID 19710929].
PATL1 has its state changed by OGA.
PATL1 is affected by (-)-demecolcine [PMID 23649840]; 2-methylcholine [PMID 21179406]; 3-isobutyl-1-methyl-7H-xanthine [PMID 28628672]; 4,4'-sulfonyldiphenol [PMID 28628672]; Arsenic [PMID 21291286]; Delta(9)-tetrahydrocannabinol [PMID 18454173, 29691375]; FR900359 [PMID 37730182]; Lactic Acid [PMID 30851411]; N(alpha)-methyl-L-tryptophan [PMID 31054353]; Resveratrol [PMID 23557933]; Vincristine [PMID 23649840]; all-trans-retinoic acid [PMID 33167477]; aristolochic acid A [PMID 33212167]; benzo[a]pyrene [PMID 27901495]; bisphenol A [PMID 29275510, 30816183, 32528016, 37581432]; cadmium atom [PMID 35301059]; carbamazepine [PMID 25979313]; cyclosporin A [PMID 25562108]; dexamethasone [PMID 28628672]; dicrotophos [PMID 28302478]; dorsomorphin [PMID 27188386]; doxorubicin [PMID 29803840]; enzyme inhibitor [PMID 23301498]; indometacin [PMID 28628672]; ivermectin [PMID 32959892].
PATL1 is affected by nickel atom [PMID 24768652, 25583101]; paracetamol [PMID 21420995, 33387578]; pirinixic acid [PMID 19710929]; ribonucleotide; sunitinib [PMID 31533062]; temozolomide [PMID 31758290]; torcetrapib [PMID 23228038]; valproic acid [PMID 25979313, 27188386].